# calicheamicin aminopentosyltransferase
KEGG ortholog K21262
Symbol: calG4
EC: 2.4.2.-

Reactions catalysed:
* dTDP-4-ethylamino-3-O-methyl-2,4-dideoxy-L-threo-pentopyranose + Calicheamicin PsAg <=> dTDP + Calicheamicin alpha1(I) (R11420)
* dTDP-4-ethylamino-3-O-methyl-2,4-dideoxy-L-threo-pentopyranose + Calicheamicin alpha3(I) <=> dTDP + Calicheamicin gamma(1)I (R11421)

Pathways:
* Biosynthesis of enediyne antibiotics (map01059)
* Metabolic pathways (map01100)
* Biosynthesis of secondary metabolites (map01110)

Modules:
* Calicheamicin biosynthesis, calicheamicinone => calicheamicin (M00833)

Functional classification:
* KEGG Orthology (KO) > Brite Hierarchies > Protein families: metabolism > Polyketide biosynthesis proteins
* Polyketide biosynthesis proteins > Polyketide tailoring proteins > Glycosyltransferase

Cross-references:
* COG: COG1819
* CAZy: GT1

References:
* Ahlert J et al. The calicheamicin gene cluster and its iterative type I enediyne PKS. Science 297:1173-6 (2002) doi:10.1126/science.1072105
* Zhang C et al. Exploiting the reversibility of natural product glycosyltransferase-catalyzed reactions. Science 313:1291-4 (2006) doi:10.1126/science.1130028
